Reaction: alpha-humulene,[reduced NADPH---hemoprotein reductase]:oxygen 10-oxidoreductase
KEGG reaction R09934

Equation:
Humulene + Oxygen + [Reduced NADPH---hemoprotein reductase] <=> 10-Hydroxy-alpha-humulene + [Oxidized NADPH---hemoprotein reductase] + H2O

Compounds:
  H2O (C00001, H2O)
  Oxygen (C00007, O2)
  [Reduced NADPH---hemoprotein reductase] (C03024)
  [Oxidized NADPH---hemoprotein reductase] (C03161)
  Humulene (C09684, C15H24)
  10-Hydroxy-alpha-humulene (C20229, C15H24O)

Substrate-product pairs:
  Humulene / 10-Hydroxy-alpha-humulene (RC02731)

Enzymes:
  alpha-humulene 10-hydroxylase (EC 1.14.14.113)
  Transferred to (EC 1.14.13.150)

Cross-references:
  RHEA: 32494
